PRDM9
Organism: Homo sapiens

Complexes listed under this subunit:
PRDM9 x2 [PDB; PDB:6nm4, PDB:5ei9, PDB:5eh2, PDB:4ijd]